MNXR134321: CHLREDRAFT_140509 hypothetical protein  [SP:A8JHB7_CHLRE]

Reaction: FADH2 + 3 H(+) + glycine betaine = FAD + betaine aldehyde + H2O
Mass and charge balanced.
EC numbers: 1.1.99.1 (choline dehydrogenase)

The same reaction in each source database:
- BiGG BEF: Flavin adenine dinucleotide reduced + Glycine betaine + 2 H+ = Betaine aldehyde + Flavin adenine dinucleotide oxidized + H2O H2O
- ModelSEED rxn01869 (CHLREDRAFT_140509 hypothetical protein  [SP:A8JHB7_CHLRE]; CHLREDRAFT_140509 hypothetical protein [SP:A8JHB7_CHLRE]; Choline:(acceptor) 1-oxidoreductase; R_R02567_c): H2O + FAD + Betaine aldehyde = H+ + BET + FADH2
